Reaction: (2E)-geranial + H(+) + NADPH = NADP(+) + (+)-thujan-3-ol
Mass and charge balanced.
Compounds:
- (2E)-geranial (MNXM1368412; chebi:16980), C10H16O, charge 0, SMILES CC(C)=CCC/C(C)=C/C=O
- H(+) (MNXM1; mnx:PROTON), H, charge 1, SMILES [H+]
- NADPH (MNXM738702; chebi:57783), C21H26N7O17P3, charge -4, SMILES NC(=O)C1=CN([C@@H]2O[C@H](COP(=O)([O-])OP(=O)([O-])OC[C@H]3O[C@@H](N4C=NC5=C4N=CN=C5N)[C@H](OP(=O)([O-])[O-])[C@@H]3O)[C@@H](O)[C@H]2O)C=CC1
- NADP(+) (MNXM5; chebi:58349), C21H25N7O17P3, charge -3, SMILES NC(=O)C1=CC=C[N+]([C@@H]2O[C@H](COP(=O)([O-])OP(=O)([O-])OC[C@H]3O[C@@H](N4C=NC5=C4N=CN=C5N)[C@H](OP(=O)([O-])[O-])[C@@H]3O)[C@@H](O)[C@H]2O)=C1
- (+)-thujan-3-ol (MNXM733875; metacycM:CPD-13995), C10H18O, charge 0, SMILES CC(C)[C@]12C[C@H](O)[C@@H](C)[C@@H]1C2

The same reaction in each source database:
- ModelSEED: NADP + (+)-Thujan-3-ol = NADPH + H+ + Geranial

Names: alcohol dehydrogenase [NAD(P)+]; ALCOHOL-DEHYDROGENASE-NADP+-RXN.c.metaexp.CPD-13995_GERANIAL_NADP_NADPH; alcohol dehydrogenase [NAD(P)]; alcohol:NAD(P)+ oxidoreductase; aldehyde reductase (NADPH/NADH); retinal reductase; alcohol dehydrogenase [NAD(P)(+)]
EC numbers: 1.1.1.71 (alcohol dehydrogenase [NAD(P)(+)])
Source identifiers: ModelSEED rxn35996
MetaNetX MNXR181331
